3-isopropylmalate dehydratase large subunit (leuC, b0072, UniProt P0A6A6); also called Alpha-IPM isomerase, IPMI, Isopropylmalate isomerase

Organism: Escherichia coli K-12 MG1655
EC: 4.2.1.33
General function: Involved in 3-isopropylmalate dehydratase activity
Specific function: Catalyzes the isomerization between 2-isopropylmalate and 3-isopropylmalate, via the formation of 2-isopropylmaleate

Reactions:
3-Isopropylmalate => Isopropylmaleate + Water (PMID 22102590)
(R)-2-Methylmalate <=> Citraconic acid + Water
Citraconic acid + Water => Citramalic acid

Pathways:
Leucine Biosynthesis (PW000811); Operon: leucine biosynthesis (PW001880); Secondary Metabolite: Leucine biosynthesis (PW000980); Secondary Metabolites: Valine and I-leucine biosynthesis from pyruvate (PW000978)

Metabolites:
2-Isopropylmalic acid; 3-Isopropylmalate; Citraconic acid; D-Erythro-3-Methylmalate; Isopropylmaleate; Water

Gene Ontology:
Function: 3-isopropylmalate dehydratase activity; 4 iron, 4 sulfur cluster binding; binding; carbon-oxygen lyase activity; catalytic activity; hydro-lyase activity; iron-sulfur cluster binding; lyase activity; metal cluster binding
Process: branched chain family amino acid metabolic process; cellular amino acid and derivative metabolic process; cellular amino acid biosynthetic process; cellular amino acid metabolic process; cellular metabolic process; leucine biosynthetic process; leucine metabolic process; metabolic process

References:
PMID 9278503, PMID 2124684, PMID 16738553, PMID 8119295, PMID 9298646, PMID 9740056, PMID 9600841, PMID 1630901